Pathway figure: KCNQ1OT1 regulates CMEC injury and inflammatory response by RUNX3 through DNMT1-dependent methylation after MI
Paper: Methylation-dependent transcriptional repression of RUNX3 by KCNQ1OT1 regulates mouse cardiac microvascular endothelial cell viability and inflammatory response following myocardial infarction. Yanbin Wang, et al. FASEB J. 2019 Dec;33(12):13145-13160. PMC6894069, F7
Possible Homo sapiens genes, matched automatically to the figure's text: RUNX3, NOTCH2, NOTCH4, NOTCH1, NOTCH3

Caption: KCNQ1OT1 regulates CMEC injury and inflammatory response by RUNX3 through DNMT1-dependent methylation after MI. KCNQ1OT1 is highly expressed in MI mice. KCNQ1OT1 recruits DNMT1 to RUNX3 promoter region to promote RUNX3 methylation and down-regulate RUNX3 expression, thereby activating Notch signaling pathway, causing inflammation, inhibiting the proliferation of CMECs, and promoting the injury and apoptosis of CMECs. CD, coding sequence.
